Curated chemical-gene interactions, Comparative Toxicogenomics Database
Organism: Sus scrofa

Effects on cell and tissue processes:
- the compound results in decreased cholinesterase activity, in Plasma (PMID 32795450)

Compound: Tetraisopropylpyrophosphamide (MeSH D013770)
